2-(2-amino-3-methoxyphenyl)-4H-1-benzopyran-4-one
Gallus gallus, Comparative Toxicogenomics Database, MeSH C093973

2-(2-amino-3-methoxyphenyl)-4H-1-benzopyran-4-one results in decreased expression of protein:
- DES, MYH1E (PMID 34464682)

Interactions in context:
- [2-(2-amino-3-methoxyphenyl)-4H-1-benzopyran-4-one co-treated with Pam(3)CSK(4) peptide] results in increased expression of TLR1 mRNA (PMID 23405061)
- [FSL-1 lipoprotein, synthetic co-treated with 2-(2-amino-3-methoxyphenyl)-4H-1-benzopyran-4-one] results in increased expression of TLR1 mRNA (PMID 23405061)
- [Lipopolysaccharides co-treated with 2-(2-amino-3-methoxyphenyl)-4H-1-benzopyran-4-one] results in increased expression of TLR1 mRNA (PMID 23405061)
- 2-(2-amino-3-methoxyphenyl)-4H-1-benzopyran-4-one inhibits the reaction [Pam(3)CSK(4) peptide results in increased expression of TLR2 mRNA] (PMID 23405061)
- [Lipopolysaccharides co-treated with 2-(2-amino-3-methoxyphenyl)-4H-1-benzopyran-4-one] results in increased expression of TLR2 mRNA (PMID 23405061)
- [CPG-oligonucleotide co-treated with 2-(2-amino-3-methoxyphenyl)-4H-1-benzopyran-4-one] results in increased expression of TLR21 mRNA (PMID 23405061)
- [Lipopolysaccharides co-treated with 2-(2-amino-3-methoxyphenyl)-4H-1-benzopyran-4-one] results in increased expression of TLR21 mRNA (PMID 23405061)
- [FSL-1 lipoprotein, synthetic co-treated with 2-(2-amino-3-methoxyphenyl)-4H-1-benzopyran-4-one] results in increased expression of TLR2A mRNA (PMID 23405061)
- [Lipopolysaccharides co-treated with 2-(2-amino-3-methoxyphenyl)-4H-1-benzopyran-4-one] results in increased expression of TLR2A mRNA (PMID 23405061)
- [Lipopolysaccharides co-treated with 2-(2-amino-3-methoxyphenyl)-4H-1-benzopyran-4-one] results in increased expression of TLR3 mRNA (PMID 23405061)
- [Lipopolysaccharides co-treated with 2-(2-amino-3-methoxyphenyl)-4H-1-benzopyran-4-one] results in increased expression of TLR4 mRNA (PMID 23405061)
- [Lipopolysaccharides co-treated with 2-(2-amino-3-methoxyphenyl)-4H-1-benzopyran-4-one] results in increased expression of TLR5 mRNA (PMID 23405061)
- [Lipopolysaccharides co-treated with 2-(2-amino-3-methoxyphenyl)-4H-1-benzopyran-4-one] results in increased expression of TLR6 mRNA (PMID 23405061)
- [Lipopolysaccharides co-treated with 2-(2-amino-3-methoxyphenyl)-4H-1-benzopyran-4-one] results in increased expression of TLR7 mRNA (PMID 23405061)
